Relations of Homo sapiens NKAIN3 in Comparative Toxicogenomics Database, through Pathway Commons
Pathway Commons computed the links between genes from records about chemicals. Many just mean that two genes share a chemical or a treatment in the cited papers.

NKAIN3 has its expression controlled by NOG [PMID 27188386].
NKAIN3 is affected by aflatoxin B1 [PMID 27153756, 30157460]; benzo[a]pyrene [PMID 27901495, 30157460]; dorsomorphin [PMID 27188386]; entinostat [PMID 26272509, 27188386]; ethylparaben [PMID 37690743]; mercury dibromide [PMID 26272509, 27188386]; methylmercury chloride [PMID 23179753, 26272509, 27188386, 28001369]; nickel atom [PMID 25583101]; p-chloromercuribenzoic acid [PMID 26272509, 27188386]; panobinostat [PMID 26272509, 27188386]; permethrin [PMID 37047231]; pesticide [PMID 29459480]; phenylmercury acetate [PMID 26272509, 27188386]; sodium arsenite [PMID 29301061, 37682722]; sunitinib [PMID 31533062]; trichostatin A [PMID 26272509, 27188386]; triclosan [PMID 30510588]; valproic acid [PMID 23179753, 24383497, 24935251, 25979313, 26272509, 27188386 and 2 more]; vorinostat [PMID 26272509].